MYH4 (myosin, heavy chain 4, skeletal muscle)
Signalling relations curated in SPIKE. Organism: Homo sapiens.

Member of: MHC (family)
Interacts with: NTHL1 (IP) [PMID 17353931]